ZIC1 (Zic family zinc finger 1)
Homo sapiens, CollecTRI2

Regulator class: DNA-binding transcription factor
Content: signed links from curated resources and from text mining of abstracts (ExTRI2); counts in brackets are statements of an increase or a decrease

Activated targets (20):
- ABHD14A (abhydrolase domain containing 14A): ExTRI2, GEREDB (2 up, 0 down); PMID 14667578
- ALDH1A2 (aldehyde dehydrogenase 1 family member A2): ExTRI2; PMID 26101153
- APOE (apolipoprotein E): ExTRI2, NTNU Curated, DoRothEA_A (7 up, 0 down); PMID 11038359, 12783990
- BCL2L13 (BCL2 like 13): ExTRI2, TRRUST (2 up, 0 down); PMID 20713527
- CALB2 (calbindin 2): ExTRI2; PMID 28972122
- EIF3M (eukaryotic translation initiation factor 3 subunit M): ExTRI2, TRRUST (2 up, 0 down); PMID 20713527
- FOXC1 (forkhead box C1): ExTRI2; PMID 26382291
- FOXD3 (forkhead box D3): ExTRI2; PMID 33771929, 24360906
- FOXO3 (forkhead box O3): ExTRI2; PMID 24684457
- GMDS (GDP-mannose 4,6-dehydratase): ExTRI2; PMID 26382291
- GNRH1 (gonadotropin releasing hormone 1): ExTRI2 (2 up, 0 down); PMID 10554071
- JUND (JunD proto-oncogene, AP-1 transcription factor subunit): ExTRI2, TRRUST (2 up, 0 down); PMID 20713527
- MYF5 (myogenic factor 5): ExTRI2, NTNU Curated (8 up, 0 down); PMID 24036067, 21211521
- NOTCH1 (notch receptor 1): ExTRI2; PMID 11944941
- PTGDS (prostaglandin D2 synthase): ExTRI2; PMID 26101153
- TBX1 (T-box transcription factor 1): ExTRI2; PMID 36729834
- TLCD3A (TLC domain containing 3A): TRRUST; PMID 20713527
- WNT1 (Wnt family member 1): GEREDB; PMID 16892174
- WNT4 (Wnt family member 4): GEREDB; PMID 16892174
- WNT8B (Wnt family member 8B): GEREDB; PMID 16892174

Repressed targets (8):
- CCND1 (cyclin D1): ExTRI2, NTNU Curated; PMID 22799764, 31909528, 34930906
- MYC (MYC proto-oncogene, bHLH transcription factor): ExTRI2; PMID 31909528, 34930906
- MIR23A (microRNA 23a): ExTRI2 (0 up, 2 down); PMID 24457242
- NOTUM (notum, palmitoleoyl-protein carboxylesterase): ExTRI2 (1 up, 1 down); PMID 24992682
- CDH1 (cadherin 1): ExTRI2; PMID 34930906
- SIX1 (SIX homeobox 1): ExTRI2; PMID 19736322
- ATOH1 (atonal bHLH transcription factor 1): TFactS, GEREDB, NTNU Curated (0 up, 3 down); PMID 12642498
- MIR27A (microRNA 27a): ExTRI2 (0 up, 2 down); PMID 24457242

Targets with no sign in the literature, given a positive sign by the database's default rules (21):
- CDH2 (cadherin 2): ExTRI2; PMID 34930906
- CDKN1A (cyclin dependent kinase inhibitor 1A): ExTRI2, NTNU Curated; PMID 22799764
- CDKN1B (cyclin dependent kinase inhibitor 1B): ExTRI2, NTNU Curated; PMID 22799764
- CTNNB1 (catenin beta 1): ExTRI2, NTNU Curated; PMID 14706452, 34930906
- CYP26A1 (cytochrome P450 family 26 subfamily A member 1): GEREDB; PMID 19528322
- DCTN6 (dynactin subunit 6): ExTRI2; PMID 22799764
- DR1 (down-regulator of transcription 1): ExTRI2, NTNU Curated; PMID 23284303
- EN1 (engrailed homeobox 1): ExTRI2; PMID 26340333
- F2R (coagulation factor II thrombin receptor): ExTRI2; PMID 36081518
- LAMA1 (laminin subunit alpha 1): ExTRI2; PMID 36729834
- MMP2 (matrix metallopeptidase 2): ExTRI2; PMID 34930906
- NANOG (Nanog homeobox): ExTRI2; PMID 29442331
- POU5F1 (POU class 5 homeobox 1): ExTRI2; PMID 29442331
- SLC2A1 (solute carrier family 2 member 1): ExTRI2; PMID 31392276
- SOX11 (SRY-box transcription factor 11): ExTRI2; PMID 30264483
- TFAP2B (transcription factor AP-2 beta): ExTRI2; PMID 24360906
- TWIST1 (twist family bHLH transcription factor 1): ExTRI2; PMID 24360906
- VIM (vimentin): ExTRI2; PMID 34930906
- ZIC2 (Zic family zinc finger 2): ExTRI2; PMID 8557628
- ZIC3 (Zic family zinc finger 3): ExTRI2; PMID 8557628
- ZIC5 (Zic family zinc finger 5): ExTRI2; PMID 11044622
